Proposed mechanism for ASIC1a regulation of striatal synaptic remodeling and motor learning
The acid-sensing ion channel ASIC1a mediates striatal synapse remodeling and procedural motor learning. Zhe Yu, et al. Sci Signal. 2018 Aug 7;11(542):eaar4481. PMC6324561, F8

Postsynaptic ASIC1a channels are activated by drops in the pH in the synaptic cleft associated with striatal synaptic activities, leading to cation (such as Na+ or Ca2+) influx. The increase in intracellular Ca2+ activates the downstream CaMKII-ERK signaling pathway. Whereas CaMKII presumably contributes to actin dynamics to promote structural remodeling of dendritic spines and regulates postsynaptic distribution and function of NMDAR, ERK signaling presumably participates in the activity-dependent transcriptional regulation of a set of neuronal proteins, which, in turn, drive long-term synaptic plasticity. Together, the ASIC1a-CaMKII-ERK signaling cascade represents a novel molecular mechanism that facilitates synaptic remodeling in the striatum, which is important for procedural motor learning.
